N-Glycan biosynthesis in an organism that the file does not name
Subsystem of OptFlux repository model iCyc792, a genome-scale metabolic model of an organism that the file does not name. It holds 1 reaction and 1 gene.
The model file names no subsystems; reactions are grouped by the subsystem or pathway that their identifiers have in BiGG, VMH, KEGG or MetaCyc, so a group may be only a fragment of its pathway.

reaction | equation | compartment | EC | gene rule | PMID
GDPmannose:dolichyl-phosphate O-beta-D-mannosyltransferase | GDP-mannose + Dolichyl phosphate ⇌ GDP + Dolichyl phosphate D-mannose | cytosol | 2.4.1.83 | PCC7424_1911 | -